Subunit: ZWILCH
Organism: Homo sapiens

Complexes listed under this subunit:
- ZWILCH x2 [PDB; PDB:3if8]